Dexamethasone valerate (JAN)
KEGG drug D01948
Also called: Dexamethasone 17-valerate; DV-17; Voalla ointment (TN)

Properties
- Formula: C27H37FO6
- Exact mass: 476.2574
- Mol weight: 476.5775

Efficacy
- Anti-inflammatory, Glucocorticoid receptor agonist

Targets
- NR3C1 (GR)

Pathways of the targets
- Neuroactive ligand-receptor interaction (hsa04080)

Metabolism
- Enzyme: CYP3A4

Interactions
- CYP induction: CYP3A4

Class
- Anti-inflammatory
- DG01955  Corticosteroid
- DG02068  Glucocorticoid
- Dermatological agent
- DG03243  Atopic dermatitis agent
- Metabolizing enzyme substrate
- DG01633  CYP3A/CYP3A4 substrate
- DG02913  CYP3A4 substrate
- Metabolizing enzyme inducer
- DG02853  CYP3A/CYP3A4 inducer
- DG01635  CYP3A4 inducer

Classification
- Anatomical Therapeutic Chemical (ATC) classification > A ALIMENTARY TRACT AND METABOLISM > A01 STOMATOLOGICAL PREPARATIONS > A01A STOMATOLOGICAL PREPARATIONS > A01AC Corticosteroids for local oral treatment > A01AC02 Dexamethasone
- Anatomical Therapeutic Chemical (ATC) classification > C CARDIOVASCULAR SYSTEM > C05 VASOPROTECTIVES > C05A AGENTS FOR TREATMENT OF HEMORRHOIDS AND ANAL FISSURES FOR TOPICAL USE > C05AA Corticosteroids > C05AA09 Dexamethasone
- Anatomical Therapeutic Chemical (ATC) classification > D DERMATOLOGICALS > D07 CORTICOSTEROIDS, DERMATOLOGICAL PREPARATIONS > D07A CORTICOSTEROIDS, PLAIN > D07AB Corticosteroids, moderately potent (group II) > D07AB19 Dexamethasone
- Anatomical Therapeutic Chemical (ATC) classification > D DERMATOLOGICALS > D07 CORTICOSTEROIDS, DERMATOLOGICAL PREPARATIONS > D07X CORTICOSTEROIDS, OTHER COMBINATIONS > D07XB Corticosteroids, moderately potent, other combinations > D07XB05 Dexamethasone
- Anatomical Therapeutic Chemical (ATC) classification > D DERMATOLOGICALS > D10 ANTI-ACNE PREPARATIONS > D10A ANTI-ACNE PREPARATIONS FOR TOPICAL USE > D10AA Corticosteroids, combinations for treatment of acne > D10AA03 Dexamethasone
- Anatomical Therapeutic Chemical (ATC) classification > H SYSTEMIC HORMONAL PREPARATIONS, EXCL. SEX HORMONES AND INSULINS > H02 CORTICOSTEROIDS FOR SYSTEMIC USE > H02A CORTICOSTEROIDS FOR SYSTEMIC USE, PLAIN > H02AB Glucocorticoids > H02AB02 Dexamethasone
- Anatomical Therapeutic Chemical (ATC) classification > R RESPIRATORY SYSTEM > R01 NASAL PREPARATIONS > R01A DECONGESTANTS AND OTHER NASAL PREPARATIONS FOR TOPICAL USE > R01AD Corticosteroids > R01AD03 Dexamethasone
- Anatomical Therapeutic Chemical (ATC) classification > S SENSORY ORGANS > S01 OPHTHALMOLOGICALS > S01B ANTIINFLAMMATORY AGENTS > S01BA Corticosteroids, plain > S01BA01 Dexamethasone
- Anatomical Therapeutic Chemical (ATC) classification > S SENSORY ORGANS > S01 OPHTHALMOLOGICALS > S01C ANTIINFLAMMATORY AGENTS AND ANTIINFECTIVES IN COMBINATION > S01CB Corticosteroids/antiinfectives/mydriatics in combination > S01CB01 Dexamethasone
- Anatomical Therapeutic Chemical (ATC) classification > S SENSORY ORGANS > S02 OTOLOGICALS > S02B CORTICOSTEROIDS > S02BA Corticosteroids > S02BA06 Dexamethasone
- Anatomical Therapeutic Chemical (ATC) classification > S SENSORY ORGANS > S03 OPHTHALMOLOGICAL AND OTOLOGICAL PREPARATIONS > S03B CORTICOSTEROIDS > S03BA Corticosteroids > S03BA01 Dexamethasone
- Therapeutic category of drugs in Japan > 2  Agents affecting individual organs > 26  Epidermides > 264  Analgesics, anti-itchings, astringents, anti-inflammatory agents > 2646  Adrenocorticotropic hormones
- Drug groups > Anti-inflammatory > DG01955  Corticosteroid > DG02068  Glucocorticoid > DG00011  Dexamethasone
- Drug groups > Dermatological agent > DG03243  Atopic dermatitis agent
- Drug groups > Metabolizing enzyme substrate > DG01633  CYP3A/CYP3A4 substrate > DG02913  CYP3A4 substrate > DG00011  Dexamethasone
- Drug groups > Metabolizing enzyme inducer > DG02853  CYP3A/CYP3A4 inducer > DG01635  CYP3A4 inducer > DG00011  Dexamethasone
- Drug classes > Anti-inflammatory > DG01955  Corticosteroid
- Drug classes > Dermatological agent > DG03243  Atopic dermatitis agent
- Target-based classification of drugs > Nuclear receptors > Estrogen like receptors > 3-Ketosteroid receptor > NR3C1 (GR)
- Drug metabolizing enzymes and transporters [br08309.html] > Drug metabolizing enzymes
- Topical steroids potency [br08317.html] > Classification in Japan

Comment
- Therapeutic category: 2646
- ATC code: A01AC02 C05AA09 D07AB19 D07XB05 D10AA03 H02AB02 R01AD03 S01BA01 S01CB01 S02BA06 S03BA01
- Chemical structure group: DG00011
- Product (DG00011): D00292<JP/US> D00975<JP/US> D01510<JP> D01615<JP> D01632<JP> D01948<JP> D07073<JP>

Cross-references
- CAS: 33755-46-3
- PubChem: 7849010
- LigandBox: D01948
- NIKKAJI: J67.028F
